# AHRR (aryl hydrocarbon receptor repressor)

Organism: Homo sapiens
Source: CollecTRI2
Regulator class: DNA-binding transcription factor
Content: signed links from curated resources and from text mining of abstracts (ExTRI2); counts in brackets are statements of an increase or a decrease

Activated targets (5):
- ARNT (aryl hydrocarbon receptor nuclear translocator): ExTRI2, GEREDB (2 up, 1 down); PMID 19251700, 35261785, 21544813
- COMT (catechol-O-methyltransferase): ExTRI2; PMID 28710019
- CYP1A2 (cytochrome P450 family 1 subfamily A member 2): ExTRI2, NTNU Curated (4 up, 0 down); PMID 19270430, 31805342, 23168330
- MYC (MYC proto-oncogene, bHLH transcription factor): NTNU Curated; PMID 16091746
- VEGFD (vascular endothelial growth factor D): ExTRI2; PMID 35261785

Repressed targets (12):
- AHR (aryl hydrocarbon receptor): ExTRI2, GEREDB (0 up, 21 down); PMID 18000031, 24806346, 26252179, 23583445, 11742002, 25137396, 28681081, 18848529 and 5 more
- CSN2 (casein beta): ExTRI2; PMID 25265996
- CXCL3 (C-X-C motif chemokine ligand 3): ExTRI2 (0 up, 2 down); PMID 26862745
- CYP1A1 (cytochrome P450 family 1 subfamily A member 1): ExTRI2, NTNU Curated (4 up, 7 down); PMID 22951721, 36801011, 18022386, 17949687, 17890447, 36876749, 26862745, 28710019 and 2 more
- CYP3A7 (cytochrome P450 family 3 subfamily A member 7): ExTRI2; PMID 2818604
- ESR1 (estrogen receptor 1): ExTRI2 (0 up, 2 down); PMID 18565642
- GPD2 (glycerol-3-phosphate dehydrogenase 2): ExTRI2 (0 up, 2 down); PMID 29432714
- IL1B (interleukin 1 beta): ExTRI2 (0 up, 2 down); PMID 26862745, 31035533
- MDM2 (MDM2 proto-oncogene): ExTRI2; PMID 24176857
- PPARG (peroxisome proliferator activated receptor gamma): ExTRI2; PMID 29432714
- PTGES (prostaglandin E synthase): ExTRI2; PMID 25137396
- PTGS2 (prostaglandin-endoperoxide synthase 2): ExTRI2 (0 up, 2 down); PMID 25137396, 31035533

Targets with no sign in the literature, given a negative sign by the database's default rules (4):
- EXOC3 (exocyst complex component 3): ExTRI2; PMID 33748261
- FAS (Fas cell surface death receptor): ExTRI2; PMID 25084496
- SRGAP1 (SLIT-ROBO Rho GTPase activating protein 1): ExTRI2; PMID 18294709
- ULK3 (unc-51 like kinase 3): ExTRI2; PMID 18294709
